EC 1.1.1.215: gluconate 2-dehydrogenase

Other names: 2-keto-D-gluconate reductase; 2-ketogluconate reductase
Class: Oxidoreductases (EC 1.-.-.-) > Acting on the CH-OH group of donors (EC 1.1.-.-) > With NAD(+) or NADP(+) as acceptor (EC 1.1.1.-)
Reaction catalysed:
- D-gluconate + NADP(+) = 2-dehydro-D-gluconate + NADPH + H(+)
Rhea reactions: D-gluconate + NADP(+) = 2-dehydro-D-gluconate + NADPH + H(+) (RHEA:16653)
Comments:
- Also acts on L-idonate, D-galactonate and D-xylonate.

Swiss-Prot proteins (4 in 4 organisms):
- Bacillus subtilis (strain 168): yvcT (O32264)
- Dictyostelium discoideum (Social amoeba): tkrA (Q54DP1)
- Escherichia coli (strain K12): ghrB (P37666)
- Gluconobacter oxydans (strain 621H) (Gluconobacter suboxydans): GOX0417 (Q5FTU6)
